AMP biosynthesis via salvage pathway in Listeria monocytogenes serotype 4b (strain CLIP80459)

Class: Purine metabolism

Sub-pathway: AMP from ADP
Step 1 of 1: Adenylate kinase, gene adk (Lm4b_02578), UniProt C1KZF9, EC 2.7.4.3
  AMP + ATP = 2 ADP [RHEA:12973]
  Location: Cytoplasm
  Evidence for the pathway: by sequence model

Sub-pathway: AMP from adenine
Step 1 of 1: Adenine phosphoribosyltransferase, gene apt (Lm4b_01534), UniProt C1KVH1, EC 2.4.2.7
  AMP + diphosphate = 5-phospho-alpha-D-ribose 1-diphosphate + adenine [RHEA:16609]
  Location: Cytoplasm
  Evidence for the pathway: by sequence model
